Regulon: SdhR regulon
Organism: Burkholderia vietnamiensis G4
Source: RegPrecise 3
Regulator type: Transcription factor
Size: 12 genes in 5 operons
Method: comparative genomics reconstruction; positions are relative to the first gene's start codon
Biological process: Tricarboxylic acid cycle
Regulator family: GntR/Others
Regulator locus tag: Bcep1808_4409
Regulog: SdhR - Burkholderia

Regulated operons:
Operon aceA
  Site: TCTTATGTCTTATATAAGAGTTGGCC at -135 (score 5.9)
  aceA (Bcep1808_4997): Isocitrate lyase (EC 4.1.3.1)
Operon acnB
  Site: AACCAACTCTTATATAAGACATAAGA at -149 (score 6.1)
  acnB (Bcep1808_5672): Aconitate hydratase 2 (EC 4.2.1.3)
Operon sdhR-sdhC-sdhD-sdhA-sdhB-COG2938-gltA
  Site: TCATATGTCTTATATAAGACAGATGT at -69 (score 7.4)
  sdhR (Bcep1808_4409): Transcriptional regulator of TCA cycle, GntR family
  sdhC (Bcep1808_4410): Succinate dehydrogenase cytochrome b-556 subunit
  sdhD (Bcep1808_4411): Succinate dehydrogenase hydrophobic membrane anchor protein
  sdhA (Bcep1808_4412): Succinate dehydrogenase flavoprotein subunit (EC 1.3.99.1)
  sdhB (Bcep1808_4413): Succinate dehydrogenase iron-sulfur protein (EC 1.3.99.1)
  COG2938 (Bcep1808_4414): succinate dehydrogenase iron-sulfur subunit
  gltA (Bcep1808_4415): Citrate synthase (si) (EC 2.3.3.1)
Operon mdh-citE
  Site: ACATCTGTCTTATATAAGACATATGA at -246 (score 7.4)
  mdh (Bcep1808_4408): Malate dehydrogenase (EC 1.1.1.37)
  citE (Bcep1808_4407): Citrate lyase beta chain (EC 4.1.3.6)
Operon icd
  Site: TCCTCTGTCTTATATAAGACATAAGG at -184 (score 6.8)
  icd (Bcep1808_2602): Isocitrate dehydrogenase [NADP] (EC 1.1.1.42)
